D-tagatose 6-phosphate degradation in Streptococcus agalactiae serotype V (strain ATCC BAA-611 / 2603 V/R)

Class: Carbohydrate metabolism

Sub-pathway: D-glyceraldehyde 3-phosphate and glycerone phosphate from D-tagatose 6-phosphate
Step 1 of 2: Tagatose-6-phosphate kinase, gene lacC (SAG1929), UniProt Q8DXC2, EC 2.7.1.144
  D-tagatofuranose 6-phosphate + ATP = D-tagatofuranose 1,6-bisphosphate + ADP + H(+) [RHEA:12420]
  Evidence for the pathway: by sequence model
Step 2 of 2: Tagatose 1,6-diphosphate aldolase, gene lacD (SAG1928), UniProt Q8DXC3, EC 4.1.2.40
  D-tagatofuranose 1,6-bisphosphate = D-glyceraldehyde 3-phosphate + dihydroxyacetone phosphate [RHEA:22948]
  Evidence for the pathway: by sequence model
